A pathway in Rattus norvegicus.


Also drawn, without a connecting line: Msh2; Msh6; Exo1; Mlh1; PCNA; Lig1; Pold1; Recc1 (Rfc1)

Members (9): Lig1, Pold1, Msh2, Rfc1, Msh6, Mlh1, Exo1, Pcna, Rpa1

This is the pathway: Mismatch repair
Organism: Rattus norvegicus. WikiPathways WP1295.
This pathway was inferred from Homo sapiens pathway WP531(r29611)] with a 78% conversion rate.
Classified as: mismatch repair pathway

DNA mismatch repair is a system for recognizing and repairing erroneous insertion, deletion and mis-incorporation of bases that can arise during DNA replication and recombination, as well as repairing some forms of DNA damage

Source: Wikipedia

References:
- Iyer RR et al. (2006) DNA mismatch repair: functions and mechanisms. Chem Rev. PMID 16464007